Threonine--tRNA ligase, cytoplasmic (TARS, UniProt P26639)

Organism: Homo sapiens
EC: 6.1.1.3
Copies in the complex: 2

Reactions catalysed
Adenosine triphosphate + L-Threonine + tRNA(Thr) => Adenosine monophosphate + Pyrophosphate + L-Threonyl-tRNA(Thr)